Cxcl16, chemokine (C-X-C motif) ligand 16 (Rattus norvegicus)
============================================================

Lipid-related gene in the LIPID MAPS Proteome Database (LMP013565). Gene ID 497942. UniProt Q6AXU5.

Alternate names: C-X-C motif chemokine 16; small-inducible cytokine B16; transmembrane chemokine CXCL16;
Map Location: 10q24
Function: Induces a strong chemotactic response. Induces calcium mobilization. Binds to CXCR6/Bonzo. Also acts as a scavenger receptor on macrophages, which specifically binds to OxLDL (oxidized low density lipoprotein), suggesting that it may be involved in pathophysiology such as atherogenesis (By similarity)
Induction: By interleukin-18 and the induction is strongly mediated by an activator protein-1-dependent pathway
Ptm: Glycosylated
Similarity: Belongs to the intercrine alpha (chemokine CxC) family
Subcellular Location: Membrane ; Single-pass type I membrane protein .
KEGG pathways: Chemokine signaling pathway; Cytokine-cytokine receptor interaction
Reactome pathways: Chemokine receptors bind chemokines; Class A/1 (Rhodopsin-like receptors); G alpha (i) signalling events; GPCR downstream signaling; GPCR ligand binding; Peptide ligand-binding receptors; Signal Transduction; Signaling by GPCR
GO function: low-density lipoprotein receptor activity (IEA); scavenger receptor activity (IEA)
GO process: lymphocyte chemotaxis (IEA); positive regulation of cell growth (IEA); positive regulation of cell migration (IEA); response to interferon-gamma (IEA); response to tumor necrosis factor (IEA)
GO component: extracellular space (IEA); integral component of membrane (IEA)
Domains: CXC chemokine 16